Reaction: ADP + Nicotinate D-ribonucleotide <-> ATP + Nicotinate D-ribonucleoside (SABIO-RK)
Pathways: Metabolic pathways; Nicotinate and Nicotinamide metabolism
KEGG Reaction: R03347